Cd38 (MGI:MGI:107474)
GO-CAM causal activity model. Organism: Mus musculus.

Annotated activities:
- Cd38 has hydrolase activity, acting on glycosyl bonds [mutant phenotype: PMID 12403647]
- Cd38 acts causally upstream of or within positive regulation of B cell proliferation [direct assay: PMID 8666928]
- Cd38 has phosphorus-oxygen lyase activity [mutant phenotype: PMID 12403647]
Other statements:
- Cd38 (located in cell surface (part of B cell)) [direct assay: PMID 16493007]
- Cd38 (located in cell surface) [direct assay: PMID 9324354]
- Cd38 (located in membrane) [direct assay: PMID 12403647]